Aminosugars metabolism

Organism: Plasmodium falciparum 3D7
Source: Malaria Parasite Metabolic Pathways (MPMP)

Category: Biochemistry > Amino acid metabolism; Biochemistry > Carbohydrates

Roles in the map and the genes that fill them:
- dolichyl-diphosphooligosaccharide-protein glycotransferase: PF3D7_0919600 (dolichyl-diphosphooligosaccharide--protein glycosyltransferase subunit wbp1, putative)
- glucosamine 6P N-acetyltransferase: PF3D7_0629000 (Glucosamine-6P N-acetyltransferase)
- Glutamine-fructose-6-phosphate transaminase: PF3D7_1025100 (glutamine--fructose-6-phosphate aminotransferase [isomerizing], putative)
- hexokinase: PF3D7_0624000
- O-GlcNAc transferase: PF3D7_1434300 (Hsp70/Hsp90 organizing protein)
- Phosphoacetylglucosamine mutase: PF3D7_1130000 (phosphoacetylglucosamine mutase, putative)
- UDP-GlcNAc:dolichyl-pyrophosphoryl-GlcNAc GlcNAc transferase: PF3D7_0211600 (udp-n-acetylglucosamine transferase subunit alg14, putative)
- UDP-GlcNAc:dolichyl-pyrophosphoryl-GlcNAc GlcNAc transferase: PF3D7_0806400 (glycosyltransferase family 28 protein, putative)
- UDP-N-acetylglucosamine pyrophosphorylase: PF3D7_1343600 (UDP-N-acetylglucosamine pyrophosphorylase, putative)
- UDP-N-acetylglucosamine-dolichyl-phosphate N-acetylglucosaminephosphotransferase: PF3D7_0321200 (UDP-N-acetylglucosamine--dolichyl-phosphate n-acetylglucosaminephosphotransferase, putative)
